MNXR114659: reaction in the MetaNetX namespace

Reaction: 3,4-Dihydro-2-methylene-3-oxo-2H-1,4-benzoxazine-5-carboxylate = 3-(1-carboxyvinyloxy)anthranilate
Not balanced or not checked.
Compounds:
- 3,4-Dihydro-2-methylene-3-oxo-2H-1,4-benzoxazine-5-carboxylate (MNXM164194; chebi:182401), C10H7NO4, charge 0, SMILES C=C1OC2=C(NC1=O)C(C(=O)O)=CC=C2
- 3-(1-carboxyvinyloxy)anthranilate (MNXM4320; chebi:58790), C10H7NO5, charge -2, SMILES C=C(OC1=CC=CC(C(=O)[O-])=C1N)C(=O)[O-]

The same reaction in each source database:
- KEGG R11362: 3-(1-Carboxyvinyloxy)anthranilate <=> 3,4-Dihydro-2-methylene-3-oxo-2H-1,4-benzoxazine-5-carboxylate
